Chlorophyll biosynthesis (light-independent) in Prochlorococcus marinus (strain MIT 9312)

Class: Porphyrin-containing compound metabolism

Member: Magnesium-protoporphyrin IX monomethyl ester [oxidative] cyclase, gene acsF (PMT9312_0956), UniProt Q31AS9, EC 1.14.13.81
  Mg-protoporphyrin IX 13-monomethyl ester + 3 NADPH + 3 O2 + 2 H(+) = 3,8-divinyl protochlorophyllide a + 3 NADP(+) + 5 H2O [RHEA:33235]
  Cofactors: Fe cation
  Function: Catalyzes the formation of the isocyclic ring in chlorophyll biosynthesis. Mediates the cyclase reaction, which results in the formation of divinylprotochlorophyllide (Pchlide) characteristic of all chlorophylls from magnesium-protoporphyrin IX 13-monomethyl ester (MgPMME).
  Evidence for the pathway: by sequence model
Member: Light-independent protochlorophyllide reductase subunit B, gene chlB (PMT9312_0544), UniProt Q31BZ0, EC 1.3.7.7
  chlorophyllide a + oxidized 2[4Fe-4S]-[ferredoxin] + 2 ADP + 2 phosphate = protochlorophyllide a + reduced 2[4Fe-4S]-[ferredoxin] + 2 ATP + 2 H2O [RHEA:28202]
  Cofactors: [4Fe-4S] cluster
  Evidence for the pathway: by sequence model
Member: Light-independent protochlorophyllide reductase iron-sulfur ATP-binding protein, gene chlL (PMT9312_0543), UniProt Q31BZ1, EC 1.3.7.7
  chlorophyllide a + oxidized 2[4Fe-4S]-[ferredoxin] + 2 ADP + 2 phosphate = protochlorophyllide a + reduced 2[4Fe-4S]-[ferredoxin] + 2 ATP + 2 H2O [RHEA:28202]
  Cofactors: [4Fe-4S] cluster
  Function: Component of the dark-operative protochlorophyllide reductase (DPOR) that uses Mg-ATP and reduced ferredoxin to reduce ring D of protochlorophyllide (Pchlide) to form chlorophyllide a (Chlide). This reaction is light-independent. The L component serves as a unique electron donor to the NB-component of the complex, and binds Mg-ATP.
  Evidence for the pathway: by sequence model
Member: Light-independent protochlorophyllide reductase subunit N, gene chlN (PMT9312_0545), UniProt Q31BY9, EC 1.3.7.7
  chlorophyllide a + oxidized 2[4Fe-4S]-[ferredoxin] + 2 ADP + 2 phosphate = protochlorophyllide a + reduced 2[4Fe-4S]-[ferredoxin] + 2 ATP + 2 H2O [RHEA:28202]
  Cofactors: [4Fe-4S] cluster
  Evidence for the pathway: by sequence model
